Possible Homo sapiens genes, matched automatically to the figure's text: TLR4, IL1B, TNF, CRP, CD14
Possible Mus musculus genes, matched automatically to the figure's text: Tnf, Crp, Cd14

Caption: Graphical representation of proposed pathway in which β-carotene impacts colonic epithelial cells. β-Carotene effectively inhibits the LPS-induced inflammatory response within HT-29 colonic epithelial cells by downregulating TLR4, which may block the activation and nuclear translocation of the NF-κB p65 subunit and related downstream signaling. Thus, the release of pro-inflammatory cytokines (IL-6, IL-1β, TNF-α) is compromised. The β-carotene induced downregulation of TLR4 may also alleviate the inhibition of its co-receptor CD14. Enhanced CD14 levels by β-carotene may upregulate tight junction proteins (claudin-1 and occludin), leading to decreased intestinal permeability and enhanced barrier integrity.
Paper: The Role of β-Carotene in Colonic Inflammation and Intestinal Barrier Integrity. Junrui Cheng, et al. Front Nutr. 2021;8:723480. PMC8502815, F7
Pathway figure: Beta-Carotene in Colonic Inflammation and Intestinal Barrier Integrity
